Complex: General transcription factor complex TFIIE
Organism: Saccharomyces cerevisiae S288C
Complex Portal accession: CPX-1658
Also called: Transcription initiation factor IIE; General transcription factor IIE; General transcription initiation factor IIE; T2EA-T2EB complex
Assembly: Heterotetramer

Required for mRNA synthesis of many, but not all, genes in yeast. In the transcription process, TFIIE regulates TFIIH kinase activity that phosphorylates the carboxy-terminal domain of the largest subunit of RNA polymerase II. Required for the opening of DNA, to allow transcription initiation. DNA opening occurs around the tip of the Pol II clamp and the TFIIE ‘extended winged helix’ domain. TFIIF (CPX-1149) and TFIIE bind open promoter DNA from opposite sides of the Pol II cleft. TFIIF adopts an extended induced structure that allows it to retain the upstream DNA-SPT15-TFIIB assembly on the wall and to bind the DNA bubble. TFIIF and TFIIE encircle and retain the DNA and TFIIE may then act to stabilize the open DNA structure.

Gene Ontology: transcription factor TFIIE complex (GO:0005673); DNA-binding transcription factor activity, RNA polymerase II-specific (GO:0000981); transcription initiation from RNA polymerase II promoter (GO:0006367); nucleus (GO:0005634)

Components:
TFA1 (Transcription initiation factor IIE subunit alpha, UniProt P36100), 2 copies
TFA2 (Transcription initiation factor IIE subunit beta, UniProt P36145), 2 copies

Evidence: physical interaction evidence used in manual assertion (ECO:0000353); intact:EBI-391650